MNXR156564: Lipopolysaccharide with a long O-antigenconsisting of 15 repeat unitsgroup O:62 export

Reaction: Extracellular lipopolysaccharide group O:62 with a long O antigen polysaccharide [side 1] = Extracellular lipopolysaccharide group O:62 with a long O antigen polysaccharide [side 2]
Mass and charge balanced. Transport between compartments.

The same reaction in each source database:
- BiGG EX_LPS62__L_e (Lipopolysaccharide with a long O-antigenconsisting of 15 repeat unitsgroup O:62 export): Extracellular lipopolysaccharide group O:62 with a long O antigen polysaccharide [model boundary] = Extracellular lipopolysaccharide group O:62 with a long O antigen polysaccharide [extracellular]
- BiGG LPS62TL (Lipopolysaccharide with long O-antigen consisting of 25 repeat units group O:62 lpt translocase via ATP binding cassette): Extracellular lipopolysaccharide group O:62 with a long O antigen polysaccharide [extracellular] = Extracellular lipopolysaccharide group O:62 with a long O antigen polysaccharide [periplasm]
